MAP3K9 (Homo sapiens): relations recorded in HumanCyc
The pairs below are inferred automatically from reactions and complexes. Any citations are for those, not for the pair itself.

MAP3K9 catalyses a step that follows the step catalysed by OGA [PMID 11788610].